Reaction: 4 a reduced ferredoxin [iron-sulfur] cluster + 4 H(+) + spirilloxanthin + 2 O2 = 4 an oxidized ferredoxin [iron-sulfur] cluster + 2-oxospirilloxanthin + 3 H2O
Mass and charge balanced.
Compounds:
- a reduced ferredoxin [iron-sulfur] cluster (MNXM169; metacycM:Reduced-ferredoxins), Fe2S2*8, charge 1, SMILES [*][*][Fe+2]1([*][*])[S-2][Fe+3]([*][*])([*][*])[S-2]1
- H(+) (MNXM1; mnx:PROTON), H, charge 1, SMILES [H+]
- spirilloxanthin (MNXM5931; chebi:35328), C42H60O2, charge 0, SMILES COC(C)(C)C/C=C/C(C)=C/C=C/C(C)=C/C=C/C(C)=C/C=C/C=C(C)/C=C/C=C(C)/C=C/C=C(C)/C=C/CC(C)(C)OC
- O2 (MNXM735438; chebi:15379), O2, charge 0, SMILES O=O
- an oxidized ferredoxin [iron-sulfur] cluster (MNXM178; metacycM:Oxidized-ferredoxins), Fe2S2*8, charge 2, SMILES [*][*][Fe+3]1([*][*])[S-2][Fe+3]([*][*])([*][*])[S-2]1
- 2-oxospirilloxanthin (MNXM5487; chebi:64792), C42H58O3, charge 0, SMILES COC(C)(C)C/C=C/C(C)=C/C=C/C(C)=C/C=C/C(C)=C/C=C/C=C(C)/C=C/C=C(C)/C=C/C=C(C)/C=C/C(=O)C(C)(C)OC
- H2O (WATER; mnx:WATER), H2O, charge 0, SMILES [H]O[H]

The same reaction in each source database:
- KEGG: Spirilloxanthin + 2 Oxygen + 4 Reduced ferredoxin + 4 H+ <=> 2-Ketospirilloxanthin + 3 H2O + 4 Oxidized ferredoxin
- MetaCyc: spirilloxanthin + 2 dioxygen + 4 a reduced ferredoxin [iron-sulfur] cluster + 4 H+ => 2-oxospirilloxanthin + 4 an oxidized ferredoxin [iron-sulfur] cluster + 3 H2O

Names: spirilloxanthin,reduced-ferredoxin:oxygen oxidoreductase (spirilloxanthin-2-one-forming); spheroidene monooxygenase
EC numbers: 1.14.15.9 (spheroidene monooxygenase)
Source identifiers: KEGG R07525, MetaCyc RXN-11652
MetaNetX MNXR111146
